Compound: 8-(3,3-Dimethylallyl)-3-methylgalangin
KEGG compound C11578
Also called: 8-(3,3-DMA)-3-methylgalangin

## Properties
Formula: C21H20O5
Exact mass: 352.1311
Mol weight: 352.3805

## Classification
Lipids > PK  Polyketides > PK12 Flavonoids > PK1211 Flavones and Flavonols

## Cross-references
PubChem: 13743
ChEBI: 2304
NIKKAJI: J2.775.204G
